Pathway figure: Cranberry-derived proanthocyanidins induce a differential transcriptomic response within Candida albicans urinary biofilms
Paper: Cranberry-derived proanthocyanidins induce a differential transcriptomic response within Candida albicans urinary biofilms. Anitha Sundararajan, et al. PLoS One. 2018;13(8):e0201969. PMC6082538, F4
Candidate Homo sapiens genes, from OCR of the figure and alias matching: ALPI, GAL, MAPDA, ACE, ACO1, GALT

Caption: Analysis was completed using the ClueGO plugin for Cytoscape and the Candida Genome Database GOSlim annotation. (A) Pathway analysis of differentially-expressed genes in urinary biofilms compared to planktonic cells in AU. Genes involved in adhesion, filamentation biofilm formation, transport, lipid metabolism and response to stress were up-regulated in urinary biofilms. (B) Genes involved in carbohydrate metabolism, cellular homeostasis, oxidoreductase activity, and lyase activity were down-regulated in urinary biofilms.
